# Adenine phosphoribosyltransferase (apt, PA1543); also called APRT

Organism: Pseudomonas aeruginosa PAO1
Location: Cytoplasm
General function: Involved in adenine phosphoribosyltransferase activity
Specific function: Catalyzes a salvage reaction resulting in the formation of AMP, that is energically less costly than de novo synthesis

## Metabolites
5-Amino-4-imidazolecarboxyamide; Adenine; Adenosine monophosphate; AICAR; Guanine; Guanosine monophosphate; Phosphoribosyl pyrophosphate; Pyrophosphate

## Gene Ontology
Component: cell part; cytoplasm; intracellular part
Function: adenine phosphoribosyltransferase activity; catalytic activity; transferase activity; transferase activity, transferring glycosyl groups; transferase activity, transferring pentosyl groups
Process: adenine salvage; cellular aromatic compound metabolic process; cellular metabolic process; cellular nitrogen compound metabolic process; metabolic process; nitrogen compound metabolic process; nucleobase metabolic process; nucleobase, nucleoside and nucleotide metabolic process; nucleobase, nucleoside, nucleotide and nucleic acid metabolic process; nucleoside metabolic process; purine base biosynthetic process; purine base metabolic process; purine base salvage